Dieldrin
Chlorocebus aethiops, Comparative Toxicogenomics Database, MeSH D004026

Effects on cell and tissue processes:
- Dieldrin affects ATP metabolic process, in COS Cells (PMID 32949729)
- [Dieldrin affects ATP metabolic process] which results in decreased abundance of Adenosine Triphosphate, in COS Cells (PMID 32949729)
